A lipid-related gene of Rattus norvegicus (LIPID MAPS Proteome Database).

EC Number: 3.1.4.11
Catalytic Activity: 1-phosphatidyl-1D-myo-inositol 4,5- bisphosphate + H(2)O = 1D-myo-inositol 1,4,5-trisphosphate + diacylglycerol
Cofactor: Name=Ca(2+); Xref=ChEBI:CHEBI:29108;
Function: The production of the second messenger molecules diacylglycerol (DAG) and inositol 1,4,5-trisphosphate (IP3) is mediated by activated phosphatidylinositol-specific phospholipase C enzymes.
Similarity: Contains 1 C2 domain. {ECO:0000255 PROSITE- ProRule:PRU00041}.
Similarity: Contains 1 PI-PLC X-box domain. {ECO:0000255 PROSITE- ProRule:PRU00270}.
Similarity: Contains 1 PI-PLC Y-box domain. {ECO:0000255 PROSITE- ProRule:PRU00271}.
Subcellular Location: Nucleus membrane . Cytoplasm . Note=Colocalizes with the adrenergic receptors, ADREN1A and ADREN1B, at the nuclear membrane of cardiac myocytes
Subunit: Interacts with DGKQ
Tissue Specificity: Highest expression in brain. Also expressed in parotid gland, liver, uterus, lung, heart, adrenal gland and ovary. Not detected in spleen, pancreas, intestine, thymus or kidney
KEGG pathways: Adrenergic signaling in cardiomyocytes; African trypanosomiasis; Alzheimer's disease; Amoebiasis; Calcium signaling pathway; cGMP-PKG signaling pathway; Chagas disease (American trypanosomiasis); Chemokine signaling pathway; Cholinergic synapse; Circadian entrainment; Dopaminergic synapse; Endocrine and other factor-regulated calcium reabsorption; Estrogen signaling pathway; Gap junction; Gastric acid secretion; Glutamatergic synapse; GnRH signaling pathway; Huntington's disease; Inflammatory mediator regulation of TRP channels; Inositol phosphate metabolism; Inositol phosphate metabolism, PI=> PIP2 => Ins(1,4,5)P3 => Ins(1,3,4,5)P4; Insulin secretion; Long-term depression; Long-term potentiation; Melanogenesis; Metabolic pathways; Oxytocin signaling pathway; Pancreatic secretion; Phosphatidylinositol signaling system; Platelet activation; Rap1 signaling pathway; Retrograde endocannabinoid signaling; Salivary secretion; Serotonergic synapse; Thyroid hormone signaling pathway; Thyroid hormone synthesis; Vascular smooth muscle contraction; Wnt signaling pathway
GO function: calcium ion binding (IDA); phosphatidylinositol phospholipase C activity (IDA); protein homodimerization activity (IDA); signal transducer activity (IEA)
GO process: activation of meiosis involved in egg activation (ISS); cerebral cortex development (ISS); glutamate receptor signaling pathway (ISS); insulin-like growth factor receptor signaling pathway (ISS); intracellular signal transduction (IEA); learning (IEP); lipid catabolic process (IEA); memory (IEP); negative regulation of monocyte extravasation (ISS); negative regulation of transcription, DNA-templated (ISS); phosphatidylinositol metabolic process (IEP); positive regulation of CD24 biosynthetic process (ISS); positive regulation of developmental growth (ISS); positive regulation of G1/S transition of mitotic cell cycle (ISS); positive regulation of interleukin-12 production (ISS); positive regulation of myoblast differentiation (ISS); positive regulation of transcription, DNA-templated (ISS); regulation of G-protein coupled receptor protein signaling pathway (ISS); response to monosaccharide (IDA); response to organonitrogen compound (IEP); response to peptide hormone (IDA)
GO component: cytoplasm (ISS); cytosol (IDA); membrane (IDA); nuclear speck (ISS); nucleus (ISS)
Domains: 1-phosphatidylinositol 4,5-bisphosphate phosphodiesterase beta-1; C2 domain; EF-hand domain pair; PLC-beta, C-terminal; PLC-like phosphodiesterase, TIM beta/alpha-barrel domain; Phosphatidylinositol-4, 5-bisphosphate phosphodiesterase beta; Phosphoinositide phospholipase C family; Phospholipase C, phosphatidylinositol-specific , X domain; Phospholipase C, phosphatidylinositol-specific, Y domain; Phospholipase C, phosphoinositol-specific, EF-hand-like

Name of this entry: Plcb1, phospholipase C, beta 1 (phosphoinositide-specific) (Rattus norvegicus).